Relations of Homo sapiens ALOX15B in Recon X, through Pathway Commons
Pathway Commons derived these pairs by rule from the database's reactions. Any PMIDs belong to those reactions, and may not test the pair.

ALOX15B catalyses a step that follows the step catalysed by ACSL1 [PMID 11839751, 15292367]; ACSL3 [PMID 11839751, 15292367]; ACSL4 [PMID 11839751, 15292367]; SLC27A5 [PMID 10479480, 11839751, 12856180, 15522816].
ALOX15B catalyses a step that precedes the step catalysed by ALOX12 [PMID 10224163, 11839751].
ALOX15B controls consumption of arachidonate [PMID 1662607, 8334154, 11839751, 17662651, 18570379].
ALOX15B controls production of 15(S)-HPETE(1-) [PMID 11839751].